Exchange and demand reactions in Corynebacterium striatum
Subsystem of iCstr1115FB23 (BioModels MODEL2304270002), a genome-scale metabolic model of Corynebacterium striatum. It holds 213 reactions.

Boundary reactions, default, leaves the system: Aminoacetaldehyde; Heme O C49H56FeN4O5; Lipoate (protein bound); (2R,4S)-2-methyl-2,3,3,4-tetrahydroxytetrahydrofuran; Siroheme C42H36FeN4O16.
Boundary reactions, default, both ways: 1,2-Diacyl-sn-glycerol (dihexadecanoyl, n-C16:0); 1,2-Diacyl-sn-glycerol (dioctadecanoyl, n-C18:0); 1 Acyl sn glycerol hexadecanoate; 1 Acyl sn glycerol octadecanoate; 1 Acyl sn glycerol nC181d9; 1 Acyl sn glycerol nC182d9d12; 3 Hydroxy 4 acetylthiobutanoic acid; 3-hydroxycinnamic acid; 3-Methylbutanoic acid; 4-Aminobutanoate; 4-aminobenzoyl-glutamate; 4-Amino-5-hydroxymethyl-2-methylpyrimidine; 4-Hydroxy-benzyl alcohol; 4-Hydroxyphenylacetate; 5-Dehydro-D-gluconate; 5'-deoxyribose; 5-Methylcytosine; 6 acetylthiohexanoic acid; L-alanine-L-glutamate; 3 hydroxy cis myristol 7 en; 4-aminobenzoate-glutamate; Acetate; Acetoacetate; Acetaldehyde; N-Acetyl-D-glucosamine; N-Acetyl-L-glutamate; R Acetoin; Acetyl-cystine-bimane; Beta-Alanine; Ala L asp L; Ala L glu L; Ala-L-Thr-L; D-Alanine; L-Alanine; Ala-Gln; Ala-His; Ala-Leu; L-alanylglycine; L alaninylhistidine; L alaninylthreonine; L alaninyltryptophan; N-Acetyl-D-glucosamine(anhydrous)N-Acetylmuramic acid; Arbutin 6-phosphate; Arbutin; L-Arginine; L-Asparagine; Arsenite; L-Aspartate; Bimane; Butyrate (n-C4:0); Calcium; Cys Gly; Choline; Citrate; Chloride; Carboxymycobactin T (R=8 carbon, final carbon is carboxyl group); CO2; Co2+; 4-Cresol; Copper; Cu+; Hydrogen cyanide; L-Cysteine; 1 2 Diacyl sn glycerol nC181d9; 1 2 Diacyl sn glycerol nC182d9d12; Decanoate (n-C10:0); 4,5-dihydroxy-2,3-pentanedione; Deoxyribose; Fe2+; Iron (Fe3+); Fe(III)dicitrate; Ferrypyoverdine P putida KT2440 specific; Formate; D-Fructose; Fumarate; Sn-Glycero-3-phosphoethanolamine; D-Glucosamine; D-Glucose; D-Gluconate; D-Glucarate; D-Glucuronate; L-Glutamine; L-Glutamate; Gly asn L; Gly asp L; Glycine; Gly-Gln; Gly glu L; Gly-Leu; Gly-Met; Gly pro L; Gly-Tyr; D-Glyceraldehyde; Glycine betaine; Glycerol 3-phosphate; Glycerol; Glycolate; L glycinylglutamine; L glycinylglutamate; Glycylglycine; Glycine-glycine-glutamine tripeptide; L Glycinylmethionine; Glycylphenylalanine; L glycinylserine; Reduced glutathione; Guanine; Hydrogen peroxide; H2O; Hydrogen sulfide; H+; Hexadecanoate (n-C16:0); L-Histidine; L histidinylglycine; L histidinylhistidine; Hexanoate (n-C6:0); Hypoxanthine; L-Isoleucine; Indole 3 acetate; Indole; Myo-Inositol; Iron bound extracellular staphyloferrin A; Iron bound extracellular staphyloferrin B; Potassium; D-Lactate; L-Lactate; Lactose; L-Leucine; Leucylleucine; Lipoate; Linoleic acid (all cis C18:2) n-6; L-Lysine; Lysine-glutamine-glycine tripeptide; L-Malate; Maltose; Maltoheptaose; D-Mannose; Melibiose; Met L ala L C8H16N2O3S; D-Methionine; L-Methionine; L-methionine-R-sulfoxide; L-Methionine Sulfoxide; Magnesium; Manganese; D-Mannitol; Molybdate; Ammonium; Nitrite; Nitrate; O2.
Boundary reactions, default, both ways: Octadecanoate (n-C18:0); Octadecenoate (n-C18:1); Octanoate (n-C8:0); Ornithine; Phenylacetaldehyde; Phenethylamine; L-Phenylalanine; Protoheme C34H30FeN4O4; Phosphate; (R)-Pantothenate; Propionate (n-C3:0); L-Proline; L-Prolinylglycine; Proline-histidine-glutamine tripeptide; Putrescine; Pyoverdine P putida specific; Pyruvate; Raffinose; D-Ribose; Riboflavin; Sulfur; Salicylate; Salmochelin-S4; Salmochelin-S4-Fe-III; D-Sorbitol; L-Serine; Serine-glutamine-glycine tripeptide; Shikimate; Sulfite; Sulfate; Spermidine; Staphyloferrin A; Staphyloferrin B; Succinate; Sucrose; Triacylglycerol hexadecanoate; Triacylglycerol octadecanoate; Triacylglycerol nC181d9; Triacylglycerol nC182d9d12; Taurine; Thiocyanate; Thiamin; L-Threonine; Toluene; Trehalose; L-Tryptophan; Thiosulfate; L-Tyrosine; Uracil; Urea; L-Valine; Xanthosine; D-Xylose; Zinc; Sodium; Nickel; Biotin; 3,4-Dihydroxybenzoate / Protocatechuic acid.